EC 2.4.2.5: nucleoside ribosyltransferase (BRENDA)
Reaction: D-Ribosyl-base1 + base2 = D-ribosyl-base2 + base1
Class: Transferases > Glycosyltransferases > Pentosyltransferases
Synonyms: nucleoside N-ribosyltransferase, ribosyltransferase, nucleoside

Protein in Archaeoglobus veneficus: Arcve_0464 (F2KPY9) (a chemolithoautotrophic hyperthermophilic sulfitereducing archaeal coccus) [Acosta 2020]
Natural substrates and products in Archaeoglobus veneficus: D-ribosyl-base1 + base2 -> D-ribosyl-base2 + base1 [Acosta 2020]
Substrates and products in Archaeoglobus veneficus: guanosine + 2,6-diaminopurine -> guanine + 2,6-diaminopurine ribonucleoside [Acosta 2020]; guanosine + 2-chloroadenine -> guanine + 2-chloroadenosine [Acosta 2020]; guanosine + 2-fluoroadenine -> guanine + 2-fluoroadenosine [Acosta 2020]; guanosine + 6-methoxyguanine -> guanine + 6-methoxyguanosine [Acosta 2020]; guanosine + adenine -> guanine + adenosine [Acosta 2020]; guanosine + hypoxanthine -> guanine + inosine [Acosta 2020]; substrate specificity of recombinant enzyme, overview. Binding structure of guanosine to the active site of AvNRT [Acosta 2020]
Metals and ions in Archaeoglobus veneficus: NaCl (the activity of AvNRT increases up to 2fold in 4 M NaCl aqueous solution) [Acosta 2020]
Inhibitors (-) in Archaeoglobus veneficus: acetone (50% inhibition at 20% v/v) [Acosta 2020]; acetonitril (30% inhibition at 20% v/v) [Acosta 2020]; chloroform (20% inhibition at 20% v/v) [Acosta 2020]; dimethylformamide (complete inhibition at 20% v/v) [Acosta 2020]; DMSO (80% inhibition at 20% v/v) [Acosta 2020]; ethanol (35% inhibition at 20% v/v) [Acosta 2020]; ethyl acetate (20% inhibition at 20% v/v) [Acosta 2020]; ethylene glycol (80% inhibition at 20% v/v) [Acosta 2020]; glycerol (35% inhibition at 20% v/v) [Acosta 2020]; Isopropanol (20% inhibition at 20% v/v) [Acosta 2020]; methanol (45% inhibition at 20% v/v) [Acosta 2020]; Propylene glycol (78% inhibition at 20% v/v) [Acosta 2020]
Function in Archaeoglobus veneficus: enzyme homology structure modeling and molecular dynamics simulations, overview. Nucleophilic attack on C1' by the carboxylate of the catalytic residue Glu85. Pro11 and Pro42 play a prominent role in making up the active site cavity where one of the Asp79 carboxylate oxygens and the carboxamide nitrogen of Asn113 recognize the O5' of the sugar moiety of the substrate while the backbone NH of Ala10 hydrogen bonds to O3'. The heteroaromatic ring of the nucleobase thus gets sandwiched between the phenyl rings of Phe12 and Phe13, on one side and the hydrophobic sidechains of Phe56 and Leu119 on the opposite side. The Met120 side chain sulfur appears close to the H1' atom, which suggests that it likely plays a role, together with the carboxylate of Asp62, in stabilization of the oxocarbenium reaction intermediate [Acosta 2020]
Subunits in Archaeoglobus veneficus: homotetramer (4 * 18000, recombinant enzyme, SDS-PAGE, 4* 19245, recombinant enzyme, analytical ultracentrifugation) [Acosta 2020]; three-dimensional modeling of AvNRT, overview [Acosta 2020]
pH optimum in Archaeoglobus veneficus: 6 [Acosta 2020]
pH range in Archaeoglobus veneficus: 4-8 (activity range, profile overview) [Acosta 2020]
Temperature optimum in Archaeoglobus veneficus: 80 °C [Acosta 2020]
Temperature range in Archaeoglobus veneficus: 40-100 °C (activity range, profile overview) [Acosta 2020]
Thermal stability in Archaeoglobus veneficus: 60-80 °C (the enzyme shows high stability at high temperatures) [Acosta 2020]
Organic solvents in Archaeoglobus veneficus: the enzyme activity is retained in the presence of several water-miscible organic solvents [Acosta 2020]
Cloning in Archaeoglobus veneficus: gene nrt, sequence comparisons, recombinant expression of N-terminally His6-tagged enzyme AvNRT in Escherichia coli strain BL21(DE3) [Acosta 2020]
Purification in Archaeoglobus veneficus: recombinant N-terminally His6-tagged enzyme AvNRT from Escherichia coli strain BL21(DE3) by nickel affinity chromatography and preparative gel filtration [Acosta 2020]
Application in Archaeoglobus veneficus: synthesis (the enzyme is a thermophilic and halotolerant biocatalyst that is successfully employed in the synthesis of different purine ribonucleoside analogues, potential of AvNRT as an industrial biocatalyst for the synthesis of nucleoside analogues) [Acosta 2020]
Names used in Archaeoglobus veneficus: AvNRT [Acosta 2020]; N-ribosyltransferase [Acosta 2020]; NRT [Acosta 2020]

Protein in Pseudomonas trifolii: IAM-1555 [Kamimura 1973]
Substrates and products in Pseudomonas trifolii: guanine + inosine -> guanosine + hypoxanthine [Kamimura 1973]; guanine + uridine -> guanosine + uracil [Kamimura 1973]
Inhibitors (-) in Pseudomonas trifolii: Ag+ [Kamimura 1973]; Hg+ [Kamimura 1973]; Hg2+ [Kamimura 1973]; Pb2+ [Kamimura 1973]
pH optimum in Pseudomonas trifolii: 9 (in absence of inorganic phosphate) [Kamimura 1973]; 10.5 (in presence of inorganic phosphate) [Kamimura 1973]
Temperature optimum in Pseudomonas trifolii: 50-55 °C (formation of guanosine) [Kamimura 1973]
Temperature range in Pseudomonas trifolii: 40-60 °C (40°C: about 60% of maximal activity, 60°C: about 80% of maximal activity, formation of guanosine) [Kamimura 1973]

Protein in Escherichia coli: studied in [Koch 1956]
Substrates and products in Escherichia coli: guanine + inosine -> guanosine + hypoxanthine [Koch 1956]; inosine + 4,5-diaminouracil -> hypoxanthine + 4,5-diaminouridine [Koch 1956]; inosine + 4,6-diaminouracil -> hypoxanthine + 4,6-aminouridine [Koch 1956]; inosine + 5-bromouracil -> hypoxanthine + 5-bromouridine [Koch 1956]; inosine + adenine -> hypoxanthine + adenosine [Koch 1956]; inosine + thymine -> hypoxanthine + 5-methyluridine [Koch 1956]; inosine + xanthine -> hypoxanthine + xanthosine [Koch 1956]

Protein in Archaeoglobus veneficus DSM 11195 / Archaeoglobus veneficus SNP6: Arcve_0464 (F2KPY9) (a chemolithoautotrophic hyperthermophilic sulfitereducing archaeal coccus) [Acosta 2020]
Natural substrates and products in Archaeoglobus veneficus DSM 11195 / Archaeoglobus veneficus SNP6: D-ribosyl-base1 + base2 -> D-ribosyl-base2 + base1 [Acosta 2020]
Substrates and products in Archaeoglobus veneficus DSM 11195 / Archaeoglobus veneficus SNP6: guanosine + 2,6-diaminopurine -> guanine + 2,6-diaminopurine ribonucleoside [Acosta 2020]; guanosine + 2-chloroadenine -> guanine + 2-chloroadenosine [Acosta 2020]; guanosine + 2-fluoroadenine -> guanine + 2-fluoroadenosine [Acosta 2020]; substrate specificity of recombinant enzyme, overview. Binding structure of guanosine to the active site of AvNRT [Acosta 2020]

Protein in Pseudomonas trifolii IAM-1555: IAM-1555 [Kamimura 1973]
Substrates and products in Pseudomonas trifolii IAM-1555: guanine + inosine -> guanosine + hypoxanthine [Kamimura 1973]; guanine + uridine -> guanosine + uracil [Kamimura 1973]

References:
[Koch 1956] Koch, A.L. Some enzymes of nucleoside metabolism of Escherichia coli (1956), J. Biol. Chem., 223, 535-549.
[Kamimura 1973] Kamimura, A.; Mitsugi, K.; Okumura, S. Bacterial synthesis of nucleosides by the pentosyl transfer reaction from nucleoside to base (1973), Agric. Biol. Chem., 37, 2063-2072.
[Acosta 2020] Acosta, J.; Del Arco, J.; Pisabarro, V.; Gago, F.; Fernandez-Lucas, J. N-Ribosyltransferase from Archaeoglobus veneficus a novel halotolerant and thermostable biocatalyst for the synthesis of purine ribonucleoside analogs (2020), Front. Bioeng. Biotechnol., 8, 593 .